TGL2 (SGD:S000002465)
GO-CAM causal activity model. Organism: Saccharomyces cerevisiae S288C.

Annotated activities:
- TGL2 has triacylglycerol lipase activity; occurs in mitochondrion; part of triglyceride catabolic process [direct assay, mutant phenotype: PMID 19959834, PMID 9544243]
Other statements:
- TGL2 (located in mitochondrial inner membrane) [direct assay: PMID 39863106]
- TGL2 (located in mitochondrial intermembrane space) [direct assay: PMID 31483742]